MPDZ (Homo sapiens): relations recorded in Comparative Toxicogenomics Database
Pathway Commons computed the links between genes from records about chemicals. Many just mean that two genes share a chemical or a treatment in the cited papers.

MPDZ has its expression controlled by INS [PMID 28628672].
MPDZ has its state changed by AQP7 [PMID 11972053, 32406909]; AQP9 [PMID 11972053, 19341753, 32406909]; AS3MT [PMID 28537708, 32406909]; CTSL [PMID 23968587, 32406909]; GSTO1 [PMID 16930657, 32406909]; PNP [PMID 12928150, 19248796, 32406909]; SLCO1B1 [PMID 16479312, 32406909].
MPDZ is affected by 3-isobutyl-1-methyl-7H-xanthine [PMID 28628672]; CGP 52608 [PMID 28238834]; FR900359 [PMID 37730182]; N(alpha)-methyl-L-tryptophan [PMID 31054353]; O-methyleugenol [PMID 32234424]; acrolein [PMID 32699268, 32845096]; alpha-pinene [PMID 32699268]; aristolochic acid A [PMID 33212167]; arsenite(3-) [PMID 32406909]; benzo[a]pyrene [PMID 15034205, 19770486, 32234424]; bisphenol A [PMID 28505145, 29275510, 31601247, 32145629, 32156529]; bisphenol F [PMID 28628672]; butanal [PMID 26079696]; cadmium atom [PMID 35301059]; cadmium dichloride [PMID 25851441]; cisplatin [PMID 27392435]; cobalt dichloride [PMID 19320972]; copper(II) sulfate [PMID 19549813]; coumarin [PMID 35688186]; cyclosporin A [PMID 19770486, 20106945, 27989131]; dexamethasone [PMID 28628672]; doxorubicin [PMID 29803840]; hexadecanoic acid [PMID 28073184]; indometacin [PMID 28628672]; isobutanol [PMID 29432896].
MPDZ is affected by ozone [PMID 32699268, 32845096]; paracetamol [PMID 21420995, 29067470, 33387578]; perfluorooctane-1-sulfonic acid [PMID 19162173, 27153767]; potassium chromate [PMID 22714537]; quercetin [PMID 21632981]; sodium arsenite [PMID 29319823]; temozolomide [PMID 31758290]; testosterone enanthate [PMID 17440010]; valproic acid [PMID 25979313, 29154799]; volatile organic compound [PMID 32699268].
MPDZ is in a complex with G3BP1; RORA.